acetate utilization

Organism: Saccharomyces cerevisiae S288C
Source: YeastPathways SGD 22.5

Reaction steps:
1. coenzyme A + acetate + ATP <=> acetyl-CoA + diphosphate + AMP (EC 6.2.1.1; ACETATE--COA-LIGASE-RXN)
   enzyme: acetyl CoA synthetase, encoded by ACS1 (YAL054C), ACS2 (YLR153C); evidence: experimental, PMID 8910545

Genes (2): ACS1, ACS2

Identifier: ACETATEUTIL2-PWY
Pathway class: Pathways
References: PMID 25326522, 16857587, 8910545, 22876324, 7649171, 15743812, 9427394

Summary:
In S. cerevisiae, mitochondrial acetyl-CoA reserves are biochemically isolated and cannot be transported to the cytosol to support processes such as protein acetylation and fatty acid biosynthesis. Instead, S. cerevisiae obtains cytosolic acetyl-CoA through the activation of acetate. Acetate activation to acetyl-CoA occurs via the enzyme acetyl-CoA synthetase, which catalyzes the ATP-dependent ligation of acetate and coenzyme A to form acetyl-CoA. Two genes encode for acetyl-CoA synthetase in S. cerevisiae: ACS1 and ACS2. ACS1 is a glucose-repressed gene required for growth on acetate during glucose starvation, while ACS2 is a constitutively expressed gene essential for cell viability in glucose medium. ACS1 is repressed by Ume6p and is activated by Adr1p and Cat8p in the absence of glucose. Double mutants of acs1 and acs2 are inviable, suggesting that acetate activation by acetyl-CoA synthetase is an essential source of acetyl-CoA in S. cerevisiae. Likewise, acs2 mutants are inviable when grown on glucose medium due to repression of ACS1.

References: [PMID 25326522][PMID 16857587][PMID 8910545][PMID 22876324][PMID 7649171][PMID 15743812][PMID 9427394]
